GCNT3, glucosaminyl (N-acetyl) transferase 3, mucin type (Homo sapiens)
============================================================

Lipid-related gene in the LIPID MAPS Proteome Database (LMP006286). Gene ID 9245. UniProt O95395.

Synonyms: C2/4GnT; C24GNT; C2GNT2; C2GNTM; GNTM
Alternate names: beta-1,3-galactosyl-O-glycosyl-glycoprotein beta-1,6-N-acetylglucosaminyltransferase 3; hC2GnT-M; C2GnT-mucin type; beta1,6GlcNAc-transferase; beta1,6-N-acetylglucosaminyltransferase-M; core 2/core 4 beta-1,6-N-acetylglucosaminyltransferase; mucus-type core 2 beta-1,6-N-acetylglucosaminyltransferase
Map Location: 15q21.3
EC Number: 2.4.1.102
Summary: This gene encodes a member of the N-acetylglucosaminyltransferase family. The encoded protein is a beta-6-N-acetylglucosamine-transferase that catalyzes the formation of core 2 and core 4 O-glycans on mucin-type glycoproteins.[provided by RefSeq, Apr 2009]
Catalytic Activity: UDP-N-acetyl-D-glucosamine + beta-D- galactosyl-1,3-N-acetyl-D-galactosaminyl-R = UDP + beta-D- galactosyl-1,3-(N-acetyl-beta-D-glucosaminyl-1,6)-N-acetyl-D- galactosaminyl-R.
Catalytic Activity: UDP-N-acetyl-D-glucosamine + beta-D- galactosyl-1,4-N-acetyl-D-glucosaminyl-R = UDP + N-acetyl-beta-D- glucosaminyl-1,6-beta-D-galactosyl-1,4-N-acetyl-D-glucosaminyl-R.
Function: Glycosyltransferase that can synthesize all known mucin beta 6 N-acetylglucosaminides. Mediates core 2 and core 4 O-glycan branching, 2 important steps in mucin-type biosynthesis. Has also I-branching enzyme activity by converting linear into branched poly-N-acetyllactosaminoglycans, leading to introduce the blood group I antigen during embryonic development.
Induction: By all-trans retinoic acid (ATRA), TNF and IL13/interleukin-13. Strongly down-regulated in colorectal cancer. {ECO
Pathway: Protein modification; protein glycosylation.
Ptm: N-glycosylated.
Similarity: Belongs to the glycosyltransferase 14 family.
Subcellular Location: Golgi apparatus membrane ; Single-pass type II membrane protein .
Tissue Specificity: Primarily expressed in mucus-secreting tissues. Expressed in colon, kidney, small intestine, trachea, and stomach, where mucin is produced. {ECO
KEGG pathways: Mucin type O-Glycan biosynthesis
Reactome pathways: O-linked glycosylation; O-linked glycosylation of mucins
GO function: acetylgalactosaminyl-O-glycosyl-glycoprotein beta-1,6-N-acetylglucosaminyltransferase activity (IEA); beta-1,3-galactosyl-O-glycosyl-glycoprotein beta-1,6-N-acetylglucosaminyltransferase activity (IEA); N-acetyllactosaminide beta-1,6-N-acetylglucosaminyltransferase activity (TAS)
GO process: carbohydrate metabolic process (NAS); cellular protein metabolic process (TAS); immunoglobulin production in mucosal tissue (IEA); intestinal absorption (IEA); kidney morphogenesis (IEA); O-glycan processing (TAS); post-translational protein modification (TAS); protein O-linked glycosylation (TAS); tissue morphogenesis (IEA)
GO component: extracellular vesicular exosome (IDA); Golgi membrane (TAS); integral component of membrane (IEA); membrane (TAS)
Domains: Glycosyl transferase, family 14